Elk1 (ETS transcription factor ELK1)
Mus musculus, TRRUST v2

Content: regulatory links found by sentence-based text mining and checked by hand

Activated targets (4):
- Fos (Fos proto-oncogene, AP-1 transcription factor subunit): PMID 9813041, 16537394, 18557893, 8007980
- Hmox1 (heme oxygenase 1): PMID 20348279
- Il6 (interleukin 6): PMID 15649404
- Mylk3 (myosin light chain kinase 3): PMID 24121020

Repressed targets (1):
- Mylk (myosin, light polypeptide kinase): PMID 16260603

Targets, direction not stated (2):
- Egr1 (early growth response 1): PMID 12496415, 18814180
- Tbp (TATA box binding protein): PMID 17074809
